Pathway figure: Fungal Chitin Dampens Inflammation through IL-10 Induction Mediated by NOD2 and TLR9 Activation
Paper: Fungal Chitin Dampens Inflammation through IL-10 Induction Mediated by NOD2 and TLR9 Activation. Jeanette Wagener, et al. PLoS Pathog. 2014 Apr;10(4):e1004050. PMC3983064, Figure 9
Possible Homo sapiens genes, matched automatically to the figure's text: TNF, IL1B, TLR2, MYD88, SYK, CARD9, TLR9, NOD2

Caption: Innate recognition of fungal cells by PRRs like Dectin-1 and TLR2 leads to the induction of pro-inflammatory cytokines, such as TNF. The pathogen recognition together with the release of pro-inflammatory cytokines induces the secretion of chitinases (e.g. chitotriosidase) from neutrophils and macrophages. Chitin digestion leads to the generation of small sized chitin particles that are taken up by the mannose receptor and induce IL-10 secretion via the TLR9 and NOD2 pathway. The anti-inflammatory cytokine IL-10 dampens the inflammatory response by down-regulating pro-inflammatory cytokine secretion.
